Organism: Delftia acidovorans SPH-1
Source: RegPrecise 3
Regulator type: Transcription factor
Regulation mode: repressor (activator)
Size: 4 genes in 4 operons
Method: comparative genomics reconstruction; positions are relative to the first gene's start codon

Regulated operons:
- pgk. Site: CTGAAACCGGATTACAG at -27 (score 5.2). Genes: pgk (Daci_0828): Phosphoglycerate kinase (EC 2.7.2.3).
- zwf. Site: TGGTAACCAAGTTACCA at -47 (score 4.8). Genes: zwf (Daci_5599): Glucose-6-phosphate 1-dehydrogenase (EC 1.1.1.49).
- pykA. Site: TTGAAACCCGATTACAA at -38 (score 5.5). Genes: pykA (Daci_0930): Pyruvate kinase (EC 2.7.1.40).
- pgi. Sites: TGGTAACTTGGTTACCA at -109 (score 4.8); TGGTAATCAGATTACTT at -24 (score 4.3). Genes: pgi (Daci_5598): Glucose-6-phosphate isomerase (EC 5.3.1.9).

Regulon: HexR regulon
Biological process: Central carbohydrate metabolism
Effector: 2-keto-3-deoxy-6-phosphogluconate
Regulator family: RpiR
Regulator locus tag: Daci_5676
Regulog: HexR - Comamonadaceae
